Chondroitin sulfate biosynthesis in Mus musculus (Mouse)

Class: Glycan metabolism

Member: Beta-1,3-galactosyltransferase 6, gene B3galt6, UniProt Q91Z92, EC 2.4.1.134
  3-O-(beta-D-galactosyl-(1->4)-beta-D-xylosyl)-L-seryl-[protein] + UDP-alpha-D-galactose => 3-O-(beta-D-galactosyl-(1->3)-beta-D-galactosyl-(1->4)-beta-D-xylosyl)-L-seryl-[protein] + UDP + H(+) [RHEA:11780]
  Cofactors: Mn(2+)
  Location: Golgi apparatus, Golgi stack membrane; Single-pass type II membrane protein
  Evidence for the pathway: by similarity
Member: Dermatan-sulfate epimerase, gene Dse, UniProt Q8BLI4, EC 5.1.3.19
  chondroitin 4'-sulfate = dermatan 4'-sulfate [RHEA:21084]
  Cofactors: Mn(2+)
  Location: Endoplasmic reticulum membrane; Multi-pass membrane protein. Golgi apparatus membrane; Multi-pass membrane protein. Cytoplasmic vesicle membrane; Multi-pass membrane protein. Microsome membrane; Multi-pass membrane protein
  Function: Converts D-glucuronic acid to L-iduronic acid (IdoUA) residues. Plays an important role in the biosynthesis of the glycosaminoglycan/mucopolysaccharide dermatan sulfate.
  Evidence for the pathway: by similarity
Member: Xylosyltransferase 1, gene Xylt1, UniProt Q811B1, EC 2.4.2.26
  L-seryl-[protein] + UDP-alpha-D-xylose = 3-O-(beta-D-xylosyl)-L-seryl-[protein] + UDP + H(+) [RHEA:50192] PMID:24161523
  Cofactors: a divalent metal cation
  Location: Golgi apparatus membrane; Single-pass type II membrane protein
  Function: Catalyzes the first step in the biosynthesis of chondroitin sulfate and dermatan sulfate proteoglycans, such as DCN. Transfers D-xylose from UDP-D-xylose to specific serine residues of the core protein. Required for normal maturation of chondrocytes during bone development, normal onset of ossification and normal embryonic and postnatal skeleton development, especially of the long bones.
  Evidence for the pathway: experimental (PMID:24161523)
Member: Xylosyltransferase 2, gene Xylt2, UniProt Q9EPL0, EC 2.4.2.26
  L-seryl-[protein] + UDP-alpha-D-xylose = 3-O-(beta-D-xylosyl)-L-seryl-[protein] + UDP + H(+) [RHEA:50192]
  Cofactors: Mg(2+), Mn(2+)
  Location: Golgi apparatus membrane; Single-pass type II membrane protein. Secreted
  Evidence for the pathway: by similarity
